MNXR188266: inositol catabolic reactions (lumped)

Reaction: scyllo-inosose + ATP = 3-oxopropanoate + 2 H(+) + ADP + dihydroxyacetone phosphate
Mass and charge balanced.
Compounds:
- scyllo-inosose (MNXM1102164; chebi:17811), C6H10O6, charge 0, SMILES O=C1[C@@H](O)[C@H](O)[C@@H](O)[C@H](O)[C@H]1O
- ATP (MNXM3; chebi:30616), C10H12N5O13P3, charge -4, SMILES NC1=NC=NC2=C1N=CN2[C@@H]1O[C@H](COP(=O)([O-])OP(=O)([O-])OP(=O)([O-])[O-])[C@@H](O)[C@H]1O
- 3-oxopropanoate (MNXM1368841; chebi:33190), C3H3O3, charge -1, SMILES O=CCC(=O)[O-]
- H(+) (MNXM1; mnx:PROTON), H, charge 1, SMILES [H+]
- ADP (MNXM40333; chebi:456216), C10H12N5O10P2, charge -3, SMILES NC1=NC=NC2=C1N=CN2[C@@H]1O[C@H](COP(=O)([O-])OP(=O)([O-])[O-])[C@@H](O)[C@H]1O
- dihydroxyacetone phosphate (MNXM77; chebi:57642), C3H5O6P, charge -2, SMILES O=C(CO)COP(=O)([O-])[O-]

The same reaction in each source database:
- ModelSEED rxn05743 (inositol catabolic reactions (lumped); INSCR): ATP + 2-Inosose = ADP + 2 H+ + Glycerone-phosphate + 3-Oxopropanoate
